EC 2.1.1.199: 16S rRNA (cytosine1402-N4)-methyltransferase (BRENDA)
Reaction: S-adenosyl-L-methionine + cytosine1402 in 16S rRNA = S-adenosyl-L-homocysteine + N4-methylcytosine1402 in 16S rRNA
Class: Transferases > Transferring one-carbon groups > Methyltransferases
Synonyms: methyltransferase RsmH, mraW, RsmH

Kimura, S.; Suzuki, T. Fine-tuning of the ribosomal decoding center by conserved methyl-modifications in the Escherichia coli 16S rRNA (2010), Nucleic Acids Res., 38, 1341-1352.
Organisms: Escherichia coli
Protein: rsmH (P60390)
Natural substrates and products: S-adenosyl-L-methionine + cytosine1402 in 16S rRNA -> S-adenosyl-L-homocysteine + N4-methylcytosine1402 in 16S rRNA (the enzyme recognizes the 30S subunit as a substrate, but not the naked 16S rRNA or the tightly-coupled 70S ribosome)
Function: malfunction (strain DELTAmraW produces monomethylated cytosine1402 instead of dimethylated C1402 produced by the wild-type enzyme); physiological function (both the 2'-O-methylation (catalyzed by RsmI) and N4-methylation of C1402 (catalyzed by RsmH) are needed for efficient initiation at the UUG and GUG codon. m4Cm1402 in the 16S rRNA modulates the accuracy of P-site function. The modification is needed for efficient translation initiation at the UUG and GUG codons)
Purification: recombinant protein with N-terminal 6His-tags
Names used: mraW; RsmH

Wei, Y.; Zhang, H.; Gao, Z.Q.; Wang, W.J.; Shtykova, E.V.; Xu, J.H.; Liu, Q.S.; Dong, Y.H. Crystal and solution structures of methyltransferase RsmH provide basis for methylation of C1402 in 16S rRNA (2012), J. Struct. Biol., 179, 29-40.
Organisms: Escherichia coli
Protein: rsmH (P60390)
Natural substrates and products: S-adenosyl-L-methionine + cytidine1402 in 16S rRNA -> S-adenosyl-L-homocysteine + N4-methylcytidine1402 in 16S rRNA
Cofactors: S-adenosyl-L-methionine (the cofactor binds in the active site, structure, overview)
Function: RsmH in complex with S-adenosyl-L-methionine and cytidine consists of two distinct but structurally related domains: the typical MTase domain and the putative substrate recognition and binding domain. A deep pocket occurs in the conserved AdoMet binding domain, cytidine binds far from S-adenosyl-L-methionine with the distance of 25.9 A, The complex is not in a catalytically active state, and structural rearrangement of RsmH or the nucleotides neighboring C1402 may be necessary to trigger catalysis
Subunits: homodimer (active enzyme in solution, structure analysis, overview)
Crystal structure: purified recombinant His6-tagged RsmH in complex with S-adenosyl-L-methionine and cytidine in a 1:5:5 ratio, sitting drop vapour diffusion method, from 20 mM Tris, 100 mM NaCl, 5% v/v glycerol, 2 mM DTT, pH 8.0, room temperature, the best crystal is obtained in the mixture solution 1.0 M ammonium sulfate, 0.1 M HEPES, pH 6.5, and 0.5% w/v PEG 8, 000 in 3-4 days, X-ray diffraction structure determination and analysis at 2.25 A resolution
Cloning: gene rsmH, expression of His6-tagged RsmH in Escherichia coli strain BL21 DE3 star
Purification: recombinant His6-tagged RsmH from Escherichia coli strain BL21 DE3 star by nickel affinity chromatigraphy and gel filtration
Names used: methyltransferase RsmH; RsmH

Zhao, M.; Wang, L.; Zhang, H.; Dong, Y.; Gong, Y.; Zhang, L.; Wang, J. Purification, crystallization and preliminary crystallographic analysis of the 16S rRNA methyltransferase RsmI from Escherichia coli (2014), Acta Crystallogr. Sect. F, 70, 1256-1259.
Organisms: Escherichia coli
Natural substrates and products: S-adenosyl-L-methionine + cytosine1402 in 16S rRNA -> S-adenosyl-L-homocysteine + N4-methylcytosine1402 in 16S rRNA
Names used: RsmH

Lioy, V.S.; Goussard, S.; Guerineau, V.; Yoon, E.J.; Courvalin, P.; Galimand, M.; Grillot-Courvalin, C. Aminoglycoside resistance 16S rRNA methyltransferases block endogenous methylation, affect translation efficiency and fitness of the host (2014), RNA, 20, 382-391.
Organisms: Escherichia coli, Escherichia coli BW25113, Escherichia coli MM294
Natural substrates and products: S-adenosyl-L-methionine + cytosine1402 in 16S rRNA -> S-adenosyl-L-homocysteine + N4-methylcytosine1402 in 16S rRNA [Escherichia coli, Escherichia coli BW25113, Escherichia coli MM294]
Function: malfunction (enzyme deletion affects efficiency of non-AUG initiation and the fidelity of translation) [Escherichia coli]
Names used: RsmH [Escherichia coli]